# NTRK3
Type: protein
Organism: Homo sapiens
Identifier: Q16288
Protein name: NT-3 growth factor receptor

Curated causal relations that act on it:
1. NTF3 (Neurotrophin-3) up-regulates NTRK3 by binding.
  Evidence (PMID 1653651; Homo sapiens): Trkc, a new member of the trk family of tyrosine protein kinases, is a receptor for neurotrophin-3.
2. LSM-1231 (chemical) down-regulates the activity of NTRK3 by chemical inhibition.
  Evidence (PMID 22037378; in vitro): Our data set represents the most detailed comprehensive assessment of the reactivity of known and clinical kinase inhibitors across the kinome published to date.   The data also show that for at least 15 of the 27 kinases that are the primary, intended targets for the compounds tested and that are represented in the assay panel, selective inhibitors, as assessed by both absolute selectivity across the kinome and selectivity relative to the primary target, are among the 72 tested here.